iEK1008: Intracellular demand
Organism: Mycobacterium tuberculosis H37Rv
8 reactions.

Boundary reactions, cytosol, leaves the system: Ergothioneine; Tuberculosinol; (13S)-edaxadiene; (13R)-edaxadiene; Pseudouridine 5 phosphate; Coproporphyrinogen I; S-Sulfo-L-cysteine; D-Glycero-D-manno-heptose 1-phosphate.